Relations of Homo sapiens SOX2-OT in Comparative Toxicogenomics Database, through Pathway Commons
This database curates links between chemicals and genes. Its gene-to-gene pairs are inferred by rule, often only because both genes are linked to the same chemical, so the cited papers may not show a direct effect.

SOX2-OT has its expression controlled by NOG [PMID 27188386].
SOX2-OT is affected by Arsenic [PMID 25304211]; S-(1,2-dichlorovinyl)-L-cysteine [PMID 35811015]; aflatoxin B1 [PMID 22100608, 27153756, 30157460]; all-trans-retinoic acid [PMID 21934132]; benzo[e]pyrene [PMID 30157460]; bisphenol A [PMID 31601247]; butanal [PMID 26079696]; crocidolite asbestos [PMID 29523930]; dorsomorphin [PMID 27188386]; entinostat [PMID 26272509, 27188386]; ethanol [PMID 28986285]; fulvestrant [PMID 31601247]; lipopolysaccharide [PMID 35811015]; mercury dibromide [PMID 26272509, 27188386]; methapyrilene [PMID 30157460]; methylmercury chloride [PMID 23179753, 28001369]; p-chloromercuribenzoic acid [PMID 26272509, 27188386]; panobinostat [PMID 26272509, 27188386]; pentanal [PMID 26079696]; phenylmercury acetate [PMID 26272509, 27188386]; propofol [PMID 35238236]; sodium arsenite [PMID 29301061]; temozolomide [PMID 31758290]; trichostatin A [PMID 24935251, 26272509, 27188386]; valproic acid [PMID 23179753, 24383497, 24935251, 26272509, 27188386, 28001369 and 1 more].
SOX2-OT is affected by vorinostat [PMID 26272509, 27188386].